D-glucarate degradation in Bradyrhizobium sp. (strain BTAi1 / ATCC BAA-1182)

Class: Carbohydrate acid metabolism

Sub-pathway: 2,5-dioxopentanoate from D-glucarate
Step 2 of 2: Probable 5-dehydro-4-deoxyglucarate dehydratase, gene BBta_6487, UniProt A5EQF2, EC 4.2.1.41
  5-dehydro-4-deoxy-D-glucarate + H(+) = 2,5-dioxopentanoate + CO2 + H2O [RHEA:24608]
  Evidence for the pathway: by sequence model
